Curated model of A. baumannii ATCC 19606 (BioModels MODEL2406250008): Sulfur metabolism; rn01100 Metabolic pathways; rn01120 Microbial metabolism in diverse environments
Organism: Acinetobacter baumannii ATCC 19606 = CIP 70.34 = JCM 6841
3 reactions and 4 genes.

reaction | equation | compartment | EC | gene rule | PMID
3'-Phospho-5'-adenylyl sulfate 3'-phosphohydrolase | H2O + 3'-Phosphoadenylyl sulfate → Orthophosphate + Adenylyl sulfate | cytoplasm | 3.1.3.7 | PROKKA_03062 | -
adenosine 3',5'-bisphosphate,sulfite:oxidized-thioredoxin oxidoreductase (3'-phosphoadenosine-5'-phosphosulfate -forming) | 3'-Phosphoadenylyl sulfate + Thioredoxin → Thioredoxin disulfide + Sulfite + Adenosine 3',5'-bisphosphate | cytoplasm | 1.8.4.8 | PROKKA_01818 | -
hydrogen-sulfide:NADP+ oxidoreductase | Sulfite + 3 NADPH + 3 H+ → Hydrogen sulfide + 3 NADP+ + 3 H2O | cytoplasm | 1.8.1.2 | PROKKA_01702 or PROKKA_01794 | -

Genes: PROKKA_03062, PROKKA_01702, PROKKA_01794, PROKKA_01818